Organism: Mus musculus

Ligands in cell-cell communication lists:
1. Il1b (Interleukin-1 beta): listed by Baccin 2020, Cain 2020, LIANA mouse consensus, NicheNet v1, OmniPath ligrecextra, Skelly 2018, Yuzwa 2016; predicted; Interleukin; secreted ligand; curators' verdict: incorrect; PMID 11238007
2. Adcyap1 (Pituitary adenylate cyclase-activating polypeptide): listed by LIANA mouse consensus, NicheNet v1, OmniPath ligrecextra; predicted; PMID 32196115
3. Adm (Pro-adrenomedullin): listed by LIANA mouse consensus, NicheNet v1, OmniPath ligrecextra; predicted; PMID 32196115
4. Adm2 (Protein ADM2): listed by LIANA mouse consensus, NicheNet v1, OmniPath ligrecextra; predicted; PMID 32196115
5. Avp (Vasopressin-neurophysin 2-copeptin): listed by LIANA mouse consensus, NicheNet v1, OmniPath ligrecextra; predicted; PMID 32196115
6. Calca (Calcitonin gene-related peptide 1): listed by LIANA mouse consensus, NicheNet v1, OmniPath ligrecextra; predicted; PMID 32196115
7. Cga (Glycoprotein hormones alpha chain): listed by LIANA mouse consensus, NicheNet v1, OmniPath ligrecextra; predicted; PMID 32196115
8. Crh (Corticotropin-releasing hormone): listed by LIANA mouse consensus, NicheNet v1, OmniPath ligrecextra; predicted; PMID 32196115
9. Egf (Pro-epidermal growth factor): listed by LIANA mouse consensus, NicheNet v1, OmniPath ligrecextra; predicted; PMID 32196115
10. Fshb (Follitropin subunit beta): listed by LIANA mouse consensus, NicheNet v1, OmniPath ligrecextra; predicted; PMID 32196115
11. Ghrh (Somatoliberin): listed by LIANA mouse consensus, NicheNet v1, OmniPath ligrecextra; predicted; PMID 32196115
12. Gip (Gastric inhibitory polypeptide): listed by LIANA mouse consensus, NicheNet v1, OmniPath ligrecextra; predicted; PMID 32196115
13. Iapp (Islet amyloid polypeptide): listed by LIANA mouse consensus, NicheNet v1, OmniPath ligrecextra; predicted; PMID 32196115
14. Pomc (Pro-opiomelanocortin): listed by LIANA mouse consensus, NicheNet v1, OmniPath ligrecextra; predicted; PMID 32196115
15. Pth (Parathyroid hormone): listed by LIANA mouse consensus, NicheNet v1, OmniPath ligrecextra; predicted; PMID 32196115
16. Rln3 (Relaxin-3): listed by LIANA mouse consensus, NicheNet v1, OmniPath ligrecextra; predicted; PMID 32196115
17. Wnt5a (Protein Wnt-5a): listed by LIANA mouse consensus, NicheNet v1, OmniPath ligrecextra; predicted; PMID 32196115
18. Actr2 (Actin-related protein 2): listed by LIANA mouse consensus, OmniPath ligrecextra; PMID 32196115
19. Apob (Apolipoprotein B-100): listed by LIANA mouse consensus, OmniPath ligrecextra; PMID 32196115
20. Arpc5 (Actin-related protein 2/3 complex subunit 5): listed by LIANA mouse consensus, OmniPath ligrecextra; PMID 32196115
21. Gcg (Pro-glucagon): listed by NicheNet v1, OmniPath ligrecextra; predicted; PMID 32196115
22. Hspa8 (Heat shock cognate 71 kDa protein): listed by LIANA mouse consensus, OmniPath ligrecextra; PMID 32196115, 23798571
23. Insl3 (Insulin-like 3): listed by LIANA mouse consensus, NicheNet v1; predicted
24. Lhb (Lutropin subunit beta): listed by LIANA mouse consensus, NicheNet v1; predicted
25. Nps (Neuropeptide S): listed by LIANA mouse consensus, OmniPath ligrecextra; PMID 32196115
26. Pth2 (Tuberoinfundibular peptide of 39 residues): listed by LIANA mouse consensus, OmniPath ligrecextra; PMID 32196115
27. Pthlh (Parathyroid hormone-related protein): listed by LIANA mouse consensus, NicheNet v1; predicted
28. Sct (Secretin): listed by NicheNet v1, OmniPath ligrecextra; predicted; PMID 32196115
29. Tshb (Thyrotropin subunit beta): listed by LIANA mouse consensus, NicheNet v1; predicted
30. Vegfb (Vascular endothelial growth factor B): listed by LIANA mouse consensus, NicheNet v1; predicted
31. Vip (VIP peptides): listed by LIANA mouse consensus, NicheNet v1; predicted
32. A0A0R4J003: listed by OmniPath ligrecextra; PMID 32196115
33. A2RTV8: listed by OmniPath ligrecextra; PMID 32196115
34. Calcb (Calcitonin gene-related peptide 2): listed by NicheNet v1; predicted
35. Ceacam1 (Cell adhesion molecule CEACAM1): listed by NicheNet v1; predicted
36. Dbh+Slc18a1: listed by CellChatDB v2; Noradrenaline signalling; non-protein signaling
37. Dbh+Slc18a2: listed by CellChatDB v2; Noradrenaline signalling; non-protein signaling
38. Dbh+Slc6a2: listed by CellChatDB v2; Noradrenaline signalling; non-protein signaling
39. Dsg2 (Desmoglein-2): listed by NicheNet v1; predicted
40. E9Q4F3: listed by OmniPath ligrecextra; PMID 32196115
41. Epi (made or released through Th+Ddc+Dbh+Pnmt+Slc18a1+Slc18a2): listed by NeuronChatDB; Neurotransmitter
42. Epinephrine: listed by MEBOCOST; metabolite receptor
43. G3X9G6: listed by OmniPath ligrecextra; PMID 32196115
44. Gnas (Protein ALEX): listed by LIANA mouse consensus
45. NE (made or released through Th+Ddc+Dbh+Slc18a1+Slc18a2): listed by NeuronChatDB; Neurotransmitter
46. Norepinephrine: listed by MEBOCOST; metabolite receptor
47. Npy (Pro-neuropeptide Y): listed by LIANA mouse consensus
48. Pnmt+Slc18a1: listed by CellChatDB v2; Adrenaline signalling; non-protein signaling
49. Pnmt+Slc18a2: listed by CellChatDB v2; Adrenaline signalling; non-protein signaling
50. Q5RL10: listed by OmniPath ligrecextra; PMID 32196115
51. Q924X4: listed by OmniPath ligrecextra; PMID 32196115
52. Rln1 (Prorelaxin 1): listed by NicheNet v1; predicted
53. Rps27a (Ubiquitin-ribosomal protein eS31 fusion protein): listed by OmniPath ligrecextra
54. Tf (Serotransferrin): listed by OmniPath ligrecextra; PMID 32196115
55. Trf: listed by LIANA mouse consensus
56. Uba52 (Ubiquitin-ribosomal protein eL40 fusion protein): listed by OmniPath ligrecextra
57. Ubb (Polyubiquitin-B): listed by OmniPath ligrecextra
58. Ubc (Polyubiquitin-C): listed by OmniPath ligrecextra
59. Zinc: listed by MEBOCOST; metabolite receptor

Receptor: Adrb2
Protein name: Beta-2 adrenergic receptor